6 reactions in ModelSEED biochemistry, ordered through shared intermediates.

1. H+ + Glucose-1-phosphate + TTP <=> PPi + dTDPglucose
  dTTP:alpha-D-glucose-1-phosphate thymidylyltransferase, rxn01675; EC 2.7.7.24; dG'0 0.2 +/- 0.0 kcal/mol (openTECR)
2. dTDPglucose => H2O + dTDP-4-oxo-6-deoxy-D-glucose
  dTDPglucose 4,6-hydro-lyase, rxn01997; EC 4.2.1.46; dG'0 -9.4 +/- 0.8 kcal/mol (eQuilibrator)
3. 2-Oxoglutarate + dTDP-4-amino-4,6-dideoxy-D-glucose <=> L-Glutamate + dTDP-4-oxo-6-deoxy-D-glucose
  dTDP-4-amino-4,6-dideoxy-D-glucose:2-oxoglutarate aminotransferase, rxn01999; EC 2.6.1.33; dG'0 -0.4 +/- 0.0 kcal/mol (openTECR)
4. 2-Oxoglutarate + dTDP-3-amino-3,4,6-trideoxy-alpha-D-glucopyranose <=> L-Glutamate + dTDP-3-oxo-3,4,6-trideoxy-alpha-D-glucopyranose
  dTDP-3-oxo-3,4,6-trideoxy-alpha-D-glucopyranose transaminase, rxn23168; EC 2.6.1.-, 2.6.1.106; dG'0 -6.7 +/- 0.6 kcal/mol (eQuilibrator)
5. 2 S-Adenosyl-L-methionine + dTDP-3-amino-3,4,6-trideoxy-alpha-D-glucopyranose <=> 2 S-Adenosyl-homocysteine + 2 H+ + dTDP-alpha-D-desosamine
  S-adenosyl-L-methionine:dTDP-3-amino-3,4,6-trideoxy-alpha-D-glucopyranose 3-N,N-dimethyltransferase, rxn23167; EC 2.1.1.234
6. S-Adenosyl-L-methionine + dTDP-4-amino-4,6-dideoxy-D-glucose + Donor-H2 <=> NH3 + L-Methionine + H+ + 5'-Deoxyadenosine + Acceptor + dTDP-3-oxo-3,4,6-trideoxy-alpha-D-glucopyranose
  DesII, rxn23169; EC 4.3.1.-, 4.3.1.30

Name of this MetaCyc pathway: dTDP-D-desosamine biosynthesis
Classes: dTDP-sugar Biosynthesis; Macrolide Antibiotic Biosynthesis; Sugar Nucleotide Biosynthesis; Sugar Biosynthesis; Carbohydrate Biosynthesis; Antibiotic Biosynthesis; Secondary Metabolite Biosynthesis
Contained in: superpathway of erythromycin biosynthesis; superpathway of megalomicin A biosynthesis
Contains: dTDP-L-rhamnose biosynthesis